Pathway figure: Schematic representation of mevalonate biosynthetic pathway and its biological functions
Paper: A Tagging-via-substrate Approach to Detect the Farnesylated Proteome Using Two-dimensional Electrophoresis Coupled with Western Blotting. Fredrick O. Onono, et al. Mol Cell Proteomics. 2010 Apr;9(4):742-751. PMC2860237, Fig. 1

Caption: Schematic representation of mevalonate biosynthetic pathway and its biological functions. Inhibition of 3-hydroxy-3-methylglutaryl-CoA (HMG-CoA) reductase by statins disrupts isoprenoid biosynthesis. Insufficient levels of isoprenoid species (e.g. geranyl pyrophosphate, farnesyl pyrophosphate, and geranylgeranyl pyrophosphate) cause numerous cellular effects, including loss of membrane integrity due to deficient cholesterol synthesis, altered cell signaling by blockade of post-translational modification of many proteins (e.g. prenylation), etc. Protein post-translational modification can also be blocked by bisphosphonates, FTIs, and GGTIs through inhibition of FPP synthetase, FTase, or GGTase I, respectively. Upon application, AGOH is thought to cross the plasma membrane and act as a substrate for sequential kinase reactions leading to AGPP, which can then be utilized by FTase or possibly also GGTase I to modify cellular proteins.
